# Sulfur reduction, sulfur => sulfide
KEGG module M00986
Type: Pathway module

Reaction steps:
(1) Sulfur => Hydrogen sulfide. Sulfur + Reduced acceptor <=> Hydrogen sulfide + Acceptor (R03533); catalysed by sulfur reductase molybdopterin subunit (sreA, K17219), sulfur reductase FeS subunit (sreB, K17220), sulfur reductase membrane anchor (sreC, K17221).

Required orthologs, block by block:
(1) CoA-dependent NAD(P)H sulfur oxidoreductase (CoADR, K18367) or [complex of sulfur reductase molybdopterin subunit (sreA, K17219) + sulfur reductase FeS subunit (sreB, K17220) + sulfur reductase membrane anchor (sreC, K17221)]

Logical definition:
K18367,(K17219+K17220+K17221)

Pathways:
  Sulfur metabolism (map00920)
  Metabolic pathways (map01100)
  Microbial metabolism in diverse environments (map01120)
  Sulfur cycle (map01320)
